# Terazosin hydrochloride (USP)
KEGG drug D00610
Also called: Terazosin hydrochloride hydrate (JAN); Hytrin (TN)

Properties
  Formula: C19H25N5O4. 2H2O. HCl
  Exact mass: 459.1885
  Mol weight: 459.92

Efficacy
  Antidysuria, Antihypertensive, alpha1-Adrenergic receptor antagonist

Targets
  ADRA1

Pathways of the targets
  cGMP-PKG signaling pathway (hsa04022)
  Neuroactive ligand-receptor interaction (hsa04080)
  Vascular smooth muscle contraction (hsa04270)

Class
  Cardiovascular agent
  DG01466  Adrenergic receptor antagonist
  DG01465  alpha-Adrenergic receptor antagonist
  DG01457  alpha1-Adrenergic receptor antagonist
  DG03231  Antihypertensive

Products
  TERAZOSIN (Ajanta Pharma USA), TERAZOSIN (Bionpharma), TERAZOSIN (Bryant Ranch Prepack), TERAZOSIN (Bryant Ranch Prepack), TERAZOSIN (Bryant Ranch Prepack), TERAZOSIN (Bryant Ranch Prepack), TERAZOSIN (Chartwell RX), TERAZOSIN (Coupler LLC), TERAZOSIN (Heritage Pharmaceuticals Inc. d/b/a Avet Pharmaceuticals), TERAZOSIN (Northwind Health Company), TERAZOSIN (Preferred Pharmaceuticals), TERAZOSIN (Preferred Pharmaceuticals), TERAZOSIN (REMEDYREPACK), TERAZOSIN (REMEDYREPACK), TERAZOSIN HYDROCHLORIDE (Amici Pharma), TERAZOSIN HYDROCHLORIDE (Bryant Ranch Prepack), TERAZOSIN HYDROCHLORIDE (Bryant Ranch Prepack), TERAZOSIN HYDROCHLORIDE (Preferred Pharmaceuticals)

Classification
  Anatomical Therapeutic Chemical (ATC) classification > G GENITO URINARY SYSTEM AND SEX HORMONES > G04 UROLOGICALS > G04C DRUGS USED IN BENIGN PROSTATIC HYPERTROPHY > G04CA Alpha-adrenoreceptor antagonists > G04CA03 Terazosin
  USP drug classification > Cardiovascular Agents > Alpha-adrenergic Blocking Agents > Terazosin
  USP drug classification > Genitourinary Agents > Benign Prostatic Hypertrophy Agents > Terazosin
  Therapeutic category of drugs in Japan > 2  Agents affecting individual organs > 21  Cardiovascular agents > 214  Antihypertensives > 2149  Others
  Drug groups > Cardiovascular agent > DG01466  Adrenergic receptor antagonist > DG01465  alpha-Adrenergic receptor antagonist > DG01457  alpha1-Adrenergic receptor antagonist > DG00491  Terazosin
  Drug groups > Cardiovascular agent > DG03231  Antihypertensive > DG00491  Terazosin
  Drug classes > Cardiovascular agent > DG03231  Antihypertensive
  Target-based classification of drugs > G Protein-coupled receptors > Rhodopsin family > Adrenaline > ADRA1

Comment
  Prazosin derivative
  Therapeutic category: 2149
  ATC code: G04CA03
  Chemical structure group: DG00491
  Product (DG00491): D00610<JP/US> D11585<US>

Cross-references
  CAS: 70024-40-7
  PubChem: 7847676
  LigandBox: D00610
